# Melphalan (JP19/USP/INN)
KEGG drug D00369
Also called: Alkeran (TN)

## Properties
Formula: C13H18Cl2N2O2
Exact mass: 304.0745
Mol weight: 305.20

## Efficacy
Antineoplastic, Alkylating agent

## Diseases
Multiple myeloma
Carcinoma of the ovary

## Targets
DNA

## Class
Antineoplastic
DG01677  Alkylating agent
DG01678  Nitrogen mustard analog

## Classification
Anatomical Therapeutic Chemical (ATC) classification > L ANTINEOPLASTIC AND IMMUNOMODULATING AGENTS > L01 ANTINEOPLASTIC AGENTS > L01A ALKYLATING AGENTS > L01AA Nitrogen mustard analogues > L01AA03 Melphalan
USP drug classification > Antineoplastics > Alkylating Agents > Nitrogen Mustards > Melphalan
Therapeutic category of drugs in Japan > 4  Agents affecting cellular function > 42  Antineoplastics > 421  Alkylating agents > 4219  Others
Drug groups > Antineoplastic > DG01677  Alkylating agent > DG01678  Nitrogen mustard analog > DG00676  Melphalan
Drugs listed in the Japanese Pharmacopoeia > Chemicals

## Comment
Same as: C07122
Therapeutic category: 4219
ATC code: L01AA03
Chemical structure group: DG00676
Product (DG00676): D00369<JP> D08173<US>

## Cross-references
CAS: 148-82-3
PubChem: 7847435
ChEBI: 28876
LigandBox: D00369
J-GLOBAL: J2.962I
